A compound

## Properties
Formula: C36H54O
Exact mass: 502.4175
Mol weight: 502.81

## Reactions
this compound + Oxygen + NADPH <=> 2-Hexaprenyl-6-hydroxyphenol + NADP+ + H2O (R04980, EC 1.14.13.-)

The compound described above: 2-Hexaprenylphenol
KEGG compound C05800

## Cross-references
PubChem: 8095
ChEBI: 1110
NIKKAJI: J2.759.726B
